Regulon: HrcA regulon
Species: Corynebacterium urealyticum DSM 7109
Database: RegPrecise 3
Biological process: Heat shock response
Effector: Heat shock
Regulator family: HrcA
Regulator locus tag: cur_1336
Regulog: HrcA - Corynebacteriaceae
Regulator type: Transcription factor
Regulation mode: repressor
Size: 3 genes in 2 operons
Method: comparative genomics reconstruction; positions are relative to the first gene's start codon

Regulated operons:
- groS-groL1. Site: TTAGCACTTGGGTGGGTAGAGTGCTAG at -11 (score 5.3). Genes: groS (cur_0393): Heat shock protein 60 family co-chaperone GroES; groL1 (cur_0394): Heat shock protein 60 family chaperone GroEL.
- groL2. Sites: CTTGCACTCAAGGGGTGCGAGTGCTAA at -183 (score 5.2); TTAGCACTTGCACTGGTTGAGTGCCAG at -148 (score 7). Genes: groL2 (cur_1716): Heat shock protein 60 family chaperone GroEL.
